NADPH Oxidases (NOX): An Overview from Discovery, Molecular Mechanisms to Physiology and Pathology
NADPH Oxidases (NOX): An Overview from Discovery, Molecular Mechanisms to Physiology and Pathology. Annelise Vermot, et al. Antioxidants (Basel). 2021 Jun;10(6):890. PMC8228183, F20

Endogenous sources of ROS and overproduction-related consequences. The overproduction of superoxide anions and H2O2 by NOX enzymes and the subsequent increase in hydroxyl radical levels through Fenton and Haber–Weiss reactions lead to oxidation of lipids, proteins and DNA, and consequently promotes genomic instability, high mutation rate and carcinogenesis. Under these conditions, cell survival or cell death, respectively, depend on the activation of the PI3K or Ask-1 signaling pathways. High levels of ROS stimulate the Ask-1/JNK pathway, leading to cell death, while lower or transient levels of ROS may activate PI3K kinases and Ask-1/JNK inhibition, thus ensuring NF-κβ-mediated cell survival []. Inspired by [].

Possible Homo sapiens genes, matched automatically to the figure's text: NOX3, NOX1, NOX5, NOX4, DUOX1, DUOX2
